Reactions and enzymes of one metabolic pathway
1. indole-3-acetamide + H2O = indole-3-acetic acid + NH3
   enzyme:  (EC 3.5.1); amidase (EC 3.5.1.4) [Saccharomyces cerevisiae S288C AMD2; Arabidopsis thaliana AMI1, At4g34880]
   note: natural substrates
   ids: KEGG R03096; MetaCyc RXNN-404; BRENDA BS140492
2. indole-3-acetonitrile + H2O = (indole-3-yl)acetamide
   enzyme: nitrile hydratase (EC 4.2.1.84)
   note: natural substrates
   ids: KEGG R04020; MetaCyc RXN-7567; BRENDA BS363352
Gene names in square brackets are Swiss-Prot proteins with that EC number.

Pathway: indole-3-acetate biosynthesis IV (bacteria) (MetaCyc pathway; reactions matched in BKMS-react)